Caption: Schematic demonstration of a three-step metabolic pathway of PQD-A4 sequentially to PQD-A2, PQD-A1, and then to its parent compound (PQD), as well as a one-step metabolic pathway of PQD-BE directly to PQD, as detected by LC-MS/MS. The structures were identified in rat blood following intragastric or intravenous administration of PQD-A4 and PQD-BE.
Paper: Pharmacokinetics, Safety, and Hydrolysis of Oral Pyrroloquinazolinediamines Administered in Single and Multiple Doses in Rats . Qigui Li, et al. Antimicrob Agents Chemother. 2007 Aug;51(8):2898-2904. PMC1932520, F3
Pathway figure: Schematic demonstration of a three-step metabolic pathway of PQD-A4 sequentially to PQD-A2, PQD-A1, and then to its parent compound (PQD), as well as a one-step metabolic pathway of PQD-BE directly to PQD, as detected by LC-MS/MS
